Very-long-chain inositol phospho-(2'R)-2'-hydroxyphytoceramide
KEGG compound C22183

Properties:
  Formula: C26H51NO13PR

Reactions:
  GDP-mannose + Very-long-chain inositol phospho-(2'R)-2'-hydroxyphytoceramide <=> Very-long-chain mannosylinositol phospho-(2'R)-2'-hydroxyphytoceramide + GDP (R12472, EC 2.4.1.370)

Comment:
  Generic compound in reaction hierarchy

Cross-references:
  PubChem: 405226374
